Equation: a menaquinol + 2 nitric oxide = nitrous oxide + a menaquinone + H2O
Left side:
- a menaquinol: POLYMER:9539; formula C11H10O2(C5H8)n, charge (0)(0)n; polymer of CHEBI:18151
- 2 x nitric oxide: CHEBI:16480; formula NO, charge 0; SMILES [N]=O
Right side:
- nitrous oxide [dinitrogen oxide]: CHEBI:17045; formula N2O, charge 0; SMILES N#[N+][O-]
- a menaquinone: POLYMER:9537; formula C11H8O2(C5H8)n, charge (0)(0)n; polymer of CHEBI:16374
- H2O [water]: CHEBI:15377; formula H2O, charge 0; SMILES O
Status: approved, chemically balanced.

Literature: PMID:15491156, PMID:11327887, PMID:10571051

Enzyme classification: EC 1.7.5.2, nitric oxide reductase (menaquinol)
Cross-references: MetaCyc RXN-12129; KEGG R09445
Rhea entry RHEA:30215.
